Reaction: alpha-2,8-sialyltransferase
KEGG reaction R13175

## Equation
Monosialylgalactosylgloboside + CMP-N-acetylneuraminate <=> V3(NeuAc)2-Gb5Cer + CMP

## Pathways
- Glycosphingolipid biosynthesis - globo and isoglobo series (map00603)
- Metabolic pathways (map01100)

## Enzymes
- 2.4.99.9 Transferred to (EC 2.4.3.8)

## Orthologs
- alpha-N-acetylneuraminate alpha-2,8-sialyltransferase (sialyltransferase 8A) (ST8SIA1, K03371): human ST8SIA1
